Other reactions (pathway) (part 8 of 10)

ModelSEED model template for Gram-positive bacteria, version 7. Each reaction is followed by the functional roles that bring it into a model.

ATP + L-Alanine + L-Phenylalanine => ADP + Phosphate + H+ + Ala-Phe (rxn09914; gapfilling)
ATP + L-Serine + L-Phenylalanine => ADP + Phosphate + H+ + Ser-Phe (rxn09915; gapfilling)
ATP + L-Phenylalanine + L-Threonine => ADP + Phosphate + H+ + Thr-Phe (rxn09916; gapfilling)
ATP + L-Methionine + L-Phenylalanine => ADP + Phosphate + H+ + Met-Phe (rxn09917; gapfilling)
ATP + Glycine + L-Tyrosine => ADP + Phosphate + H+ + Gly-Tyr (rxn09918; gapfilling)
ATP + Glycine + L-Serine => ADP + Phosphate + H+ + L-Serylglycine (rxn09919; gapfilling)
ATP + L-Alanine + L-Tyrosine => ADP + Phosphate + H+ + Ala-Tyr (rxn09920; gapfilling)
ATP + L-Serine + L-Tyrosine => ADP + Phosphate + H+ + Ser-Tyr (rxn09921; gapfilling)
ATP + L-Methionine + L-Tyrosine => ADP + Phosphate + H+ + Met-Tyr (rxn09922; gapfilling)
ATP + L-Alanine + L-Tryptophan => ADP + Phosphate + H+ + Ala-Trp (rxn09923; gapfilling)
ATP + L-Serine + L-Tryptophan => ADP + Phosphate + H+ + Ser-Trp (rxn09924; gapfilling)
ATP + Glycine + L-Glutamine => ADP + Phosphate + H+ + Gly-Gln (rxn09925; gapfilling)
ATP + L-Alanine + L-Glutamine => ADP + Phosphate + H+ + Ala-Gln (rxn09926; gapfilling)
ATP + L-Glutamine + L-Serine => ADP + Phosphate + H+ + Ser-Gln (rxn09927; gapfilling)
ATP + L-Glutamine + L-Threonine => ADP + Phosphate + H+ + Thr-Gln (rxn09928; gapfilling)
ATP + L-Alanine + L-Asparagine => ADP + Phosphate + H+ + Ala-Asn (rxn09929; gapfilling)
ATP + Glycine + L-Threonine => ADP + Phosphate + H+ + Thr-Gly (rxn09930; gapfilling)
ATP + L-Alanine + L-Histidine => ADP + Phosphate + H+ + Ala-His (rxn09931; gapfilling)
ATP + L-Serine + L-Histidine => ADP + Phosphate + H+ + Ser-His (rxn09932; gapfilling)
ATP + L-Methionine + L-Histidine => ADP + Phosphate + H+ + Met-His (rxn09933; gapfilling)
ATP + L-Alanine + L-Serine => ADP + Phosphate + H+ + Ser-Ala (rxn09935; gapfilling)
ATP + L-Alanine + L-Serine => ADP + Phosphate + H+ + Ala-Ser (rxn09936; gapfilling)
ATP + 2 L-Serine => ADP + Phosphate + H+ + Ser-Ser (rxn09937; gapfilling)
ATP + Glycine + L-Cysteine => ADP + Phosphate + H+ + Gly-Cys (rxn09938; gapfilling)
trdrd + L-methionine R-oxide <=> H2O + L-Methionine + trdox (rxn09940; gapfilling)
H2O2 + L-Methionine <=> H2O + L-methionine R-oxide (rxn09941; gapfilling)
H2O2 + L-Methionine <=> H2O + L-Methionine S-oxide (rxn09942; gapfilling)
MTTL + O-Succinyl-L-homoserine <=> Succinate + L-Methionine + H+ (rxn09948; gapfilling)
2 Acetyl-CoA + Spermine => 2 CoA + 2 H+ + N1,N12-Diacetylspermine (rxn09949; gapfilling)
L-Aspartate + 4-methylthio 2-oxobutyrate <=> Oxaloacetate + L-Methionine (rxn09950; gapfilling)
H2O + NAD + Pentadecanal <=> NADH + 2 H+ + pentadecanoate (C15:0) (rxn09961; gapfilling)
H2O + Phytate => Phosphate + H+ + Inositol 1,3,4,5,6-pentakisphosphate (rxn09991; gapfilling)
Heme + 2 L-Cysteine <=> C15817 (rxn10001; gapfilling)
CTP + L-Cysteine + 4-phosphopantothenate => Phosphate + H+ + CDP + (R)-4'-Phosphopantothenoyl-L-cysteine (rxn10003; gapfilling)
L-Glutamine + H+ + ribose-5-phosphate + Glyceraldehyde3-phosphate <=> Pyridoxal phosphate + unknown 2 (rxn10005; gapfilling)
Fe+2 + Sirochlorin <=> 3 H+ + Siroheme (rxn10007; gapfilling)
ATP + CoA + Fatty acid (Iso-C16:1) => PPi + AMP + H+ + Iso-C16:1 CoA (rxn10019; gapfilling)
ATP + CoA + Fatty acid (Anteiso-C17:1) => PPi + AMP + H+ + Anteiso-C17:1 CoA (rxn10020; gapfilling)
ATP + CoA + Fatty acid (Iso-C17:1) => PPi + AMP + H+ + Iso-C17:1 CoA (rxn10021; gapfilling)
11 NADPH + 16 H+ + 6 Malonyl-CoA + 2-Methylbutyryl-CoA => 5 H2O + 11 NADP + 7 CoA + 6 CO2 + Fatty acid (Anteiso-C17:1) (rxn10026; gapfilling)
11 NADPH + 16 H+ + 6 Malonyl-CoA + Isobutyryl-CoA => 5 H2O + 11 NADP + 7 CoA + 6 CO2 + Fatty acid (Iso-C16:1) (rxn10034; gapfilling)
13 NADPH + Acetyl-CoA + 19 H+ + 7 Malonyl-CoA => 6 H2O + 13 NADP + 8 CoA + 7 CO2 + hexadecenoate (rxn10036; gapfilling)
11 NADPH + 16 H+ + 6 Malonyl-CoA + Isovaleryl-CoA => 5 H2O + 11 NADP + 7 CoA + 6 CO2 + Fatty acid (Iso-C17:1) (rxn10038; gapfilling)
ATP + Deoxyinosine => ADP + H+ + dIMP (rxn10055; gapfilling)
NAD + GTP => NADP + GDP + H+ (rxn10056; gapfilling)
NAD + dATP <=> NADP + H+ + dADP (rxn10057; gapfilling)
NAD + dGTP <=> NADP + H+ + dGDP (rxn10058; gapfilling)
NAD + dCTP <=> NADP + H+ + dCDP (rxn10059; gapfilling)
FAD + H+ + Choline <=> Betaine aldehyde + FADH2 (rxn10062; gapfilling)
H2O + NAD + FAD + Butyryl-CoA <=> NADH + Acetoacetyl-CoA + FADH2 (rxn10074; gapfilling)
Undecaprenyl-diphospho N-acetylglucosamine-N-acetylmannosaminuronate-N-acetamido-4,6-dideoxy-D-galactose <=> Bactoprenyl diphosphate + Enterobacterial common antigen polysaccharide (Ecoli) (rxn10078; gapfilling)
2 UDP-glucose + 4 H+ + 2 CDPethanolamine + 3 CMP-KDO + kdo2-lipid a + 3 ADP-L-glycero-D-manno-heptose <=> 3 ADP + 2 UDP + 3 CMP + 2 CDP + lipopolysaccharide (Ecoli) (rxn10088; gapfilling)
NADPH + Dodecanoyl-ACP + Malonyl-acyl-carrierprotein- => NADP + CO2 + HMA + ACP (rxn10100; gapfilling)
2 NADH + Acetyl-CoA + 2 H+ => 2 NAD + CoA + Ethanol (rxn10139; gapfilling)
ATP + L-Lysine + Phosphatidylglycerol dihexadecanoyl => PPi + AMP + H+ + Palmitoyllysylphophatidylglycerol (rxn10325; gapfilling)
ATP + L-Lysine + Phosphatidylglycerol ditetradecanoyl => PPi + AMP + H+ + Myristoyllysylphophatidylglycerol (rxn10326; gapfilling)
ATP + L-Lysine + Phosphatidylglycerol dioctadecanoyl => PPi + AMP + H+ + Stearoyllysylphophatidylglycerol (rxn10327; gapfilling)
ATP + L-Lysine + Diisoheptadecanoylphosphatidylglycerol => PPi + AMP + H+ + Isoheptadecanoyllysylphophatidylglycerol (rxn10328; gapfilling)
ATP + L-Lysine + Dianteisoheptadecanoylphosphatidylglycerol => PPi + AMP + H+ + Anteisoheptadecanoyllysylphophatidylglycerol (rxn10329; gapfilling)
ATP + L-Lysine + Diisotetradecanoylphosphatidylglycerol => PPi + AMP + H+ + Isotetradecanoyllysylphophatidylglycerol (rxn10330; gapfilling)
ATP + L-Lysine + Diisopentadecanoylphosphatidylglycerol => PPi + AMP + H+ + Isopentadecanoyllysylphophatidylglycerol (rxn10331; gapfilling)
ATP + L-Lysine + Dianteisopentadecanoylphosphatidylglycerol => PPi + AMP + H+ + Anteisopentadecanoyllysylphophatidylglycerol (rxn10332; gapfilling)
ATP + L-Lysine + Diisohexadecanoylphosphatidylglycerol => PPi + AMP + H+ + Isohexadecanoyllysylphophatidylglycerol (rxn10333; gapfilling)
Phosphate + branching glycogen <=> Glucose-1-phosphate + glycogen(n-1)branch (rxn10363; gapfilling)
10-Formyltetrahydrofolate + uridine 5''-diphospho- <=> Tetrahydrofolate + uridine 5''-diphospho-one (rxn10381; gapfilling)
H+ + Undecaprenylphosphate + uridine 5''-diphospho-one <=> UDP + undecaprenyl phosphate-4-amino-4-formyl-L-arabinose (rxn10382; gapfilling)
GTP + L-Lactate => GDP + H+ + 2-phospho-L-lactate (rxn10420; gapfilling)
H+ + Riboflavin <=> 5-hydroxybenzimidazole + unknown riboflavin degradation product (rxn10423; gapfilling)
NADH + H+ + L-Cysteine + 7-oxoheptanoic acid <=> NAD + L-Serine + 7-mercaptoheptanoic acid (rxn10424; gapfilling)
H+ + dATP + dAMP <=> 2 dADP (rxn10427; gapfilling)
Adenosylcobinamide-GDP + N1-(alpha-D-ribosyl)-5-hydroxybenzimidazole <=> 3 H+ + GMP + Adenosylcobalamin-HBI (rxn10429; gapfilling)
H2O + Acetyl-CoA + 2-oxohexanedioic acid => CoA + H+ + (R)-(homo)2citrate (rxn10433; gapfilling)
Acetyl-CoA + 2-Oxoglutarate => CoA + H+ + trans-homoaconitate (rxn10434; gapfilling)
H2O + Acetyl-CoA + 2-oxoheptanedioic acid => CoA + H+ + (R)-(homo)3citrate (rxn10435; gapfilling)
H2O + Acetyl-CoA + 2-oxooctanedioic acid <=> Glycerate + Pimeloyl-CoA (rxn10436; gapfilling)
H+ + 2-oxooctanedioic acid => CO2 + 7-oxoheptanoic acid (rxn10437; gapfilling)
H+ + 2,3-O-phytanyl-sn-glycero-1-phosphoserine => CO2 + 2,3-O-phytanyl-sn-glycero-1-phosphoethanolamine (rxn10440; gapfilling)
8 NADPH + 8 H+ + 2,3-di-O-geranyl-sn-glycerol-1-phospho-3'-sn-glycerol <=> 8 NADP + 2,3-di-O-phytanyl-sn-glycerol-1-phospho-3'-sn-glycerol (rxn10441; gapfilling)
Acetyl-CoA + L-beta-Lysine => CoA + H+ + N-epsilon-acetyl-beta-lysine (rxn10445; gapfilling)
Glycerol-3-phosphate + CDP-2,3-digeranylgeranyl-sn-glycerol <=> CMP + H+ + 2,3-di-O-geranyl-sn-glycerol-1-phospho-3'-sn-glycerol phosphate (rxn10454; gapfilling)
Glycerol-3-phosphate + CDP-2-O-(3'-hydroxy)geranyl-3-O-geranyl-sn-glycerol <=> CMP + H+ + 2-O-(3'-hydroxy)geranyl-3-O-geranyl-sn-glycerol-1-phospho-3'-sn-glycerol phosphate (rxn10455; gapfilling)
CTP + digeranylgeranylglyceryl phosphate => PPi + CDP-2,3-digeranylgeranyl-sn-glycerol (rxn10456; gapfilling)
H2O + cis-Homoaconitate <=> threo-isohomocitrate (rxn10472; gapfilling)
H2O + sulfoethylcysteine <=> NH3 + Pyruvate + CoM (rxn10479; gapfilling)
NADH + 2 Cob(II)yrinate diamide <=> NAD + H+ + 2 Cob(I)yrinate diamide (rxn10482; gapfilling)
H2O + 2 ATP + 2 L-Glutamine + Cobyrinate => 2 ADP + PPi + 2 L-Glutamate + H+ + Cob(II)yrinate diamide (rxn10483; gapfilling)
H2O + 2,3-di-O-geranyl-sn-glycerol-1-phospho-3'-sn-glycerol phosphate => Phosphate + 2,3-di-O-geranyl-sn-glycerol-1-phospho-3'-sn-glycerol (rxn10487; gapfilling)
H2O + 2-O-(3'-hydroxy)geranyl-3-O-geranyl-sn-glycerol-1-phospho-3'-sn-glycerol phosphate => Phosphate + 2-O-(3'-hydroxy)geranyl-3-O-geranyl-sn-glycerol-1-phospho-3'-sn-glycerol (rxn10488; gapfilling)
3,7-dideoxy-D-threo-hepto-2,6-diulosonate <=> 5-Dehydroquinate (rxn10492; gapfilling)
NADH + H+ + 6-deoxy-5-ketofructose 1-phosphate <=> NAD + 6-deoxy-5-ketomannitol 1-phosphate (rxn10493; gapfilling)
NADH + H+ + 4,5-diketo-6-deoxyfructose 1-phosphate <=> NAD + 6-deoxy-5-ketofructose 1-phosphate (rxn10494; gapfilling)
(CH3)2NH + CoM <=> Methyl CoM + monomethylamine (rxn10496; gapfilling)
H2O + 2 NADP + p-hydroxyphenylpyruvate + 4--1-D-Ribitylamino-5-aminouracil <=> 2 NADPH + NH3 + 2 H+ + Oxalate + 7,8-didemethyl-8-hydroxy-5-deazariboflavin (rxn10499; gapfilling)
NADH + H+ + coenzyme F430 precursor 2 <=> NAD + coenzyme f430 precursor 3 (rxn10510; gapfilling)
coenzyme f430 precursor 3 <=> 15,17-seco-F430-17-acid (rxn10511; gapfilling)
H+ + formylmethanofuran b + tetrahydrosarcinapterin <=> formyltetrahydrosarcinapterin + methanofuran b (rxn10522; gapfilling)
Isopentenyldiphosphate + 3-hydroxy-farnesyl diphosphate => PPi + H+ + 3-hydroxy-geranylgeranyl diphosphate (rxn10523; gapfilling)
H2O + Glycogen <=> D-Glucose + glycogen(n-1) (rxn10533; gapfilling)
Isopentenyldiphosphate + 3-hydroxy-geranyl diphsophate => PPi + H+ + 3-hydroxy-farnesyl diphosphate (rxn10538; gapfilling)
L-Glutamate + GTP + H4MPT => Phosphate + GDP + H+ + tetrahydrosarcinapterin (rxn10544; gapfilling)
ATP + 7,8-dihydropterin-6-ylmethyl-1-(4-aminophenyl)-1-deoxy-5-[1-A-D-ribofuranosyl 5'-diphosphate]-D-ribitol => ADP + 7,8-dihydropterin-6-ylmethyl-1-(4-aminophenyl)-1-deoxy-5-[1-A-D-ribofuranosyl 5'-triphosphate]-D-ribitol (rxn10548; gapfilling)
S-Adenosyl-L-methionine + monomethylated 7,8-dihydromethanoterin <=> S-Adenosyl-homocysteine + H+ + 7,8-Dihydromethanopterin (rxn10551; gapfilling)
H+ + 2-O-(3'-hydroxy)phytanyl-3-O-phytanyl-sn-glycero-l-phosphoserine => CO2 + 2-O-(3'-hydroxy)phytanyl-3-O-phytanyl-sn-glycero-l-phosphoethanolamine (rxn10553; gapfilling)
7 NADPH + 7 H+ + 2-O-(3'-hydroxy)geranyl-3-O-geranyl-sn-glycerol-1-phospho-3'-sn-glycerol <=> 7 NADP + 2-O-(3'-hydroxy)phytanyl-3-O-phytanyl-sn-glycerol-1-phospho-3'-sn-glycerol (rxn10554; gapfilling)
GTP + 2-phospho-L-lactate => PPi + lactyl-(2)-diphospho-(5')-guanosine (rxn10567; gapfilling)
CoM + monomethylamine <=> NH3 + Methyl CoM (rxn10572; gapfilling)
Methyl sulfide + CoM <=> MTTL + Methyl CoM (rxn10574; gapfilling)
H+ + formyltetrahydrosarcinapterin <=> H2O + methenyl-tetrahydrosarcinapterin (rxn10575; gapfilling)
H2O + dATP => Phosphate + H+ + dADP (rxn10583; gapfilling)
H2O + dCTP => Phosphate + H+ + dCDP (rxn10584; gapfilling)
ATP + CoA + Indoleacetate => PPi + AMP + S-2-(Indol-3-yl)acetyl-CoA (rxn10586; gapfilling)
H2O + PRPP => Phosphate + Ribose 1,5-bisphosphate (rxn10591; gapfilling)
Ribose 1,5-bisphosphate <=> 2 H+ + D-Ribulose 1,5-bisphosphate (rxn10594; gapfilling)
  requires: Ribose 1,5-bisphosphate isomerase (EC 5.3.1.29)
NADH + H+ + 2-(sulfomethyl)thiazolidine-4-carboxylic acid <=> NAD + sulfoethylcysteine (rxn10598; gapfilling)
S-homocitrate <=> H2O + cis-Homoaconitate (rxn10599; gapfilling)
NAD + L-sulfolactate <=> NADH + H+ + 3-Sulfopyruvate (rxn10601; gapfilling)
NADP + L-sulfolactate <=> NADPH + H+ + 3-Sulfopyruvate (rxn10602; gapfilling)
L-Cysteine + Sulfoacetaldehyde <=> H2O + 2-(sulfomethyl)thiazolidine-4-carboxylic acid (rxn10603; gapfilling)
H2O + trans-homoaconitate <=> S-homocitrate (rxn10608; gapfilling)
NAD + threo-isohomocitrate => NADH + CO2 + 2-oxohexanedioic acid (rxn10612; gapfilling)
H2S2O3 + H2 => H+ + Sulfite + H2S (rxn10615; gapfilling)
Fumarate + Menaquinol6 <=> Succinate + Menaquinone6 (rxn10619; gapfilling)
GTP + Toxopyrimidine => GDP + H+ + 4-Amino-5-phosphomethyl-2-methylpyrimidine (rxn10620; gapfilling)
UTP + Toxopyrimidine => UDP + H+ + 4-Amino-5-phosphomethyl-2-methylpyrimidine (rxn10622; gapfilling)
Fe+2 + sirohydrochlorin 2 <=> 2 H+ + Siroheme (rxn10623; gapfilling)
CTP + Toxopyrimidine => H+ + CDP + 4-Amino-5-phosphomethyl-2-methylpyrimidine (rxn10625; gapfilling)
4-Oxobutanoate + Isochorismate <=> Pyruvate + SHCHC (rxn10626; gapfilling)
S-Adenosyl-L-methionine + cyclopropanated methoxy-meroacid ACP (1 cyclopropane ring) <=> S-Adenosyl-homocysteine + H+ + cyclopropanated methoxy-meroacid ACP (2 cyclopropane rings) (rxn10629; gapfilling)
AMP + 2 H+ + cyclopropanated methyl hydroxy keto meroacid ACP (1 cyclopropane ring) => ACP + cyclopropanated methyl hydroxy keto meroacid AMP (1 cyclopropane ring) (rxn10634; gapfilling)
CoA + 2 H+ + hexacosanoate <=> H2O + Hexacosanoyl-CoA (rxn10638; gapfilling)
AMP + 2 H+ + cyclopropanated methyl hydroxy methoxy meroacid ACP (1 cyclopropane ring) => ACP + cyclopropanated methyl hydroxy methoxy meroacid AMP (1 cyclopropane ring) (rxn10644; gapfilling)
2 H+ + Glycerol-3-phosphate + 10methyl stearyoyl-ACP => ACP + 1-Acyl-sn-glycerol 3-phosphate (branched C19:0) (rxn10645; gapfilling)
AMP + 2 H+ + cyclopropanated keto-meroacid ACP (2 cyclopropane rings) => ACP + cyclopropanated keto-meroacid AMP (2 cyclopropane rings) (rxn10651; gapfilling)
ACP + phenol palmitic coenzyme A <=> CoA + 2 H+ + phenol palmitic acid ACP (rxn10653; gapfilling)
S-Adenosyl-L-methionine + methyl hydroxy methoxy meroacid ACP <=> S-Adenosyl-homocysteine + H+ + cyclopropanated methyl hydroxy methoxy meroacid ACP (1 cyclopropane ring) (rxn10655; gapfilling)
ATP + ACP + 10-methylstearic acid => PPi + AMP + 2 H+ + 10methyl stearyoyl-ACP (rxn10658; gapfilling)
AMP + 2 H+ + cyclopropanated methoxy-meroacid ACP (2 cyclopropane rings) => ACP + cyclopropanated methoxy-meroacid AMP (2 cyclopropane rings) (rxn10661; gapfilling)
7 H2O + ATP + 7 NAD + 8 CoA + 6 FAD + hexadecenoate <=> 7 NADH + PPi + AMP + 8 Acetyl-CoA + 2 H+ + 6 FADH2 (rxn10663; gapfilling)
D-Arabinose + 3 decaprenylphosphoryl-beta-D-arabinofuranose <=> 3 (E,E,E,E,E,E,E,Z,Z) decaprenyl phosphate + tetra-arabinofuranoside (rxn10664; gapfilling)
3 NADPH + O2 + 4 H+ + Malonyl-CoA + Myristic acid => 3 H2O + 3 NADP + CoA + CO2 + hexadecenoate (rxn10665; gapfilling)
D-Arabinose + 5 decaprenylphosphoryl-beta-D-arabinofuranose <=> 5 (E,E,E,E,E,E,E,Z,Z) decaprenyl phosphate + hexa arabinofuranoside (rxn10666; gapfilling)
3 NADPH + O2 + 4 H+ + Malonyl-CoA + Palmitate => 3 H2O + 3 NADP + CoA + CO2 + octadecenoate (rxn10667; gapfilling)
H+ + 1-hexadecanoyl-sn-glycerol 3-phosphate + 10methyl stearyoyl-ACP => ACP + 1,2-sn-glycerol 3-phosphate (rxn10670; gapfilling)
3-phosphoadenylylsulfate + TRHL <=> Adenosine 3-5-bisphosphate + H+ + trehalose 2 sulfate (rxn10671; gapfilling)
L-Inositol + cdp diacylglycerol (C16:0, C19:0) <=> CMP + H+ + phosphatidyl 1D myo inositol (C16:0, C19:0) (rxn10672; gapfilling)
4 H+ + Palmitate + TRHL + hepta-methyl triacontanoic acid (C30:0, plus 7 methyl branches) + 2 octa-methyl tetracontatricosanoic acid (C34:0, 8 methyl-branched carbons) <=> 4 H2O + tetra-acyl trehalose (rxn10674; gapfilling)
H2O + Phosphatidylglycerophosphate (hexadecanoyl, tuberculostearoyl, C16:0, C19:0) => Phosphate + H+ + Phosphatidylglycerol (hexadecanoyl, methylstearoyl) (rxn10676; gapfilling)
acyl phosphatidylinositol mannoside di-mannose (tuberculosis) + (E,E,E,E,E,E,E,Z,Z) decaprenyl mannose phosphate <=> acyl phosphatidylinositol mannoside tri-mannose (tuberculosis) + (E,E,E,E,E,E,E,Z,Z) decaprenyl phosphate (rxn10677; gapfilling)
2 Phosphatidylglycerol (hexadecanoyl, methylstearoyl) <=> Glycerol + cardiolipin (dihexadecanoyl, dimethylstearoyl) (rxn10678; gapfilling)
CTP + 1,2-sn-glycerol 3-phosphate => PPi + H+ + cdp diacylglycerol (C16:0, C19:0) (rxn10679; gapfilling)
H2O + decaprenylphosphoryl-beta-D-5-phosphoarabinofuranose => Phosphate + H+ + decaprenylphosphoryl-beta-D-arabinofuranose (rxn10681; gapfilling)
10 NADPH + 15 H+ + 4 Malonyl-CoA + D-methylmalonyl-CoA + octanoate => 5 H2O + 10 NADP + 5 CoA + 5 CO2 + 10-methylstearic acid (rxn10682; gapfilling)
2 NADPH + 3 H+ + Palmitate + D-methylmalonyl-CoA => H2O + 2 NADP + CoA + CO2 + methyl octadecanoate (rxn10683; gapfilling)
GDP-mannose + phosphatidylinositol mannoside tetra-mannose (tuberculosis) <=> GDP + phosphatidylinositol mannoside penta-mannose (tuberculosis) (rxn10684; gapfilling)
ATP + CoA + phthiocerol precursor => PPi + AMP + phthiocerol precursor bound coenzyme A (rxn10688; gapfilling)
decaprenylphosphoryl-beta-D-arabinofuranose + galactofuranosyl(30)-rhamanosyl-N-acetylglucosamyl-undecaprenyl diphosphate (M tb) <=> arabinofuranose-galactofuranosyl(30)-rhamanosyl-N-acetylglucosamyl-undecaprenyl diphosphate (M tb) + (E,E,E,E,E,E,E,Z,Z) decaprenyl phosphate (rxn10690; gapfilling)
NADPH + S-Adenosyl-L-methionine + phenolic phthiodiolone <=> NADP + S-Adenosyl-homocysteine + phenolphtiocerol (rxn10691; gapfilling)
H2O + phenolic phthiocerol precursor bound ACP => ACP + phenolic phthiocerol precursor (rxn10692; gapfilling)
Glycerol-3-phosphate + cdp diacylglycerol (C16:0, C19:0) <=> CMP + Phosphatidylglycerophosphate (hexadecanoyl, tuberculostearoyl, C16:0, C19:0) (rxn10694; gapfilling)
arabinofuranose-galactofuranosyl(30)-rhamanosyl-N-acetylglucosamyl-undecaprenyl diphosphate (M tb) + arabinan complex (Mtb) <=> H2O + arabinan-arabinofuranose-galactofuranosyl(30)-rhamanosyl-N-acetylglucosamyl-undecaprenyl diphosphate (M tb) (rxn10695; gapfilling)
acyl phosphatidylinositol mannoside tri-mannose (tuberculosis) + (E,E,E,E,E,E,E,Z,Z) decaprenyl mannose phosphate <=> acyl phosphatidylinositol mannoside tetra-mannose (tuberculosis) + (E,E,E,E,E,E,E,Z,Z) decaprenyl phosphate (rxn10696; gapfilling)
H2O + phthiocerol precursor bound ACP => ACP + phthiocerol precursor (rxn10699; gapfilling)
NADPH + S-Adenosyl-L-methionine + phthiodolone <=> NADP + S-Adenosyl-homocysteine + phthiocerol A (rxn10700; gapfilling)
GDP-mannose + phosphatidylinositol mannoside di-mannose (tuberculosis) <=> GDP + phosphatidylinositol mannoside tri-mannose (tuberculosis) (rxn10701; gapfilling)
2 NADPH + 3 H+ + D-methylmalonyl-CoA + penta-methyl hexacosanoate => H2O + 2 NADP + CoA + CO2 + hexa-methyl octacosanoate (rxn10702; gapfilling)
4 S-Adenosyl-L-methionine + fucose rhamnose rhamnose phenol phthiocerol dimycocerosate (Mtb) <=> 4 S-Adenosyl-homocysteine + 4 H+ + phenolic glycolipid (Mtb) (rxn10703; gapfilling)
Glycerol-3-phosphate + cdp diacylglycerol (C19:0, C19:0) <=> CMP + Phosphatidylglycerophosphate (dituberculostearoyl, C19:0) (rxn10704; gapfilling)
10 NADPH + 14 H+ + 2 Malonyl-CoA + 2 D-methylmalonyl-CoA + phenol palmitic acid ACP => 5 H2O + 10 NADP + 4 CoA + 2 CO2 + phenolic phthiocerol precursor bound ACP (rxn10708; gapfilling)
GDP-mannose + phosphatidylinositol mannoside penta-mannose (tuberculosis) <=> GDP + phosphatidylinositol mannoside hexa-mannose (tuberculosis) (rxn10711; gapfilling)
H2O + cdp diacylglycerol (C16:0, C19:0) <=> CMP + H+ + 1,2-sn-glycerol 3-phosphate (rxn10713; gapfilling)
H2O + Phosphatidylglycerophosphate (dituberculostearoyl, C19:0) => Phosphate + H+ + Phosphatidylglycerol (dimethylstearoyl, C19:0) (rxn10714; gapfilling)
2 NADPH + 3 H+ + D-methylmalonyl-CoA + dimethyl lignoceric acid => H2O + 2 NADP + CoA + CO2 + tri-methyl hexacosanoate (rxn10715; gapfilling)
2 H+ + phenolphtiocerol + 2 tetra-methyl octacosanoate <=> 2 H2O + phenol phthiocerol dimycocerosate (Mtb) (rxn10716; gapfilling)
2 NADPH + 3 H+ + D-methylmalonyl-CoA + tri-methyl lignoceric acid => H2O + 2 NADP + CoA + CO2 + penta-methyl hexacosanoate (rxn10717; gapfilling)
16 NADPH + 16 H+ + 8 Malonyl-acyl-carrierprotein- + 4-hydroxybenzoyl ACP => 8 H2O + 16 NADP + 8 CO2 + 8 ACP + phenol palmitic acid ACP (rxn10718; gapfilling)
12 D-Arabinose + 8 mannose capped hexa arabinofuranoside + 12 tetra-arabinofuranoside <=> 32 H2O + arabinan complex (Mtb) (rxn10719; gapfilling)
ACP + phthiocerol precursor bound coenzyme A <=> CoA + 2 H+ + phthiocerol precursor bound ACP (rxn10720; gapfilling)
dTDP-rhamnose + phenol phthiocerol dimycocerosate (Mtb) <=> dTDP + rhamnose phenol phthiocerol dimycocerosate (Mtb) (rxn10721; gapfilling)
2 NADPH + 3 H+ + D-methylmalonyl-CoA + methyl behenic acid => H2O + 2 NADP + CoA + CO2 + dimethyl lignoceric acid (rxn10725; gapfilling)
GDP-L-fucose + rhamnose rhamnose phenol phthiocerol dimycocerosate (Mtb) <=> GDP + fucose rhamnose rhamnose phenol phthiocerol dimycocerosate (Mtb) (rxn10727; gapfilling)
2 NADPH + 3 H+ + D-methylmalonyl-CoA + hepta-methyl triacontanoic acid (C30:0, plus 7 methyl branches) => H2O + 2 NADP + CoA + CO2 + octa-methyl dotriacontanoic acid (C32:0 with 7 methyl branches) (rxn10728; gapfilling)
ATP + 2 O2 + 2 L-Lysine + L-Serine + SALC + (R)-3-Hydroxybutanoate + Octadecenoyl-CoA => 5 H2O + ADP + Phosphate + CoA + CO2 + 2 H+ + mycobactin T (rxn10730; gapfilling)
2 NADPH + 3 H+ + D-methylmalonyl-CoA + hexa-methyl triacontanoic acid (C30:0, plus 6 methyl branches) => H2O + 2 NADP + CoA + CO2 + hepta-methyl dotriacontanoic acid (7 methyl branches) (rxn10731; gapfilling)
Palmitoyl-CoA + phosphatidylinositol mannoside di-mannose (tuberculosis) => CoA + acyl phosphatidylinositol mannoside di-mannose (tuberculosis) (rxn10732; gapfilling)
2 NADPH + 3 H+ + D-methylmalonyl-CoA + penta-methyl octacosanoate => H2O + 2 NADP + CoA + CO2 + hexa-methyl triacontanoic acid (C30:0, plus 6 methyl branches) (rxn10733; gapfilling)
GDP-mannose + phosphatidyl 1D myo inositol (C16:0, C19:0) <=> GDP + phosphatidylinositol mannoside (tuberculosis) (rxn10734; gapfilling)
2 NADPH + 3 H+ + D-methylmalonyl-CoA + methyl octadecanoate => H2O + 2 NADP + CoA + CO2 + di-methyl arachic acid (rxn10735; gapfilling)
2 NADPH + 3 H+ + D-methylmalonyl-CoA + tri-methyl hexacosanoate => H2O + 2 NADP + CoA + CO2 + tetra-methyl octacosanoate (rxn10738; gapfilling)
5-phosphoarabinose pyrophosphate + (E,E,E,E,E,E,E,Z,Z) decaprenyl phosphate => PPi + H+ + decaprenylphosphoryl-beta-D-5-phosphoarabinofuranose (rxn10740; gapfilling)
2 H+ + TRHL + methoxy mycolate (1 cyclopropanated ring) + mycolate (2 cyclopropanated rings) <=> 2 H2O + trehalose dimycolate (alpha mycolate+methoxymycolate) (rxn10741; gapfilling)
4 H+ + Palmitate + hepta-methyl triacontanoic acid (C30:0, plus 7 methyl branches) + 2 octa-methyl tetracontatricosanoic acid (C34:0, 8 methyl-branched carbons) + trehalose 2 sulfate <=> 4 H2O + sulfonated tetra-acyl trehalose (rxn10742; gapfilling)
GDP-mannose + phosphatidylinositol mannoside (tuberculosis) <=> GDP + phosphatidylinositol mannoside di-mannose (tuberculosis) (rxn10743; gapfilling)
H+ + phenolic phthiocerol precursor => CO2 + phenolic phthiodiolone (rxn10744; gapfilling)
GDP-mannose + phosphatidylinositol mannoside tri-mannose (tuberculosis) <=> GDP + phosphatidylinositol mannoside tetra-mannose (tuberculosis) (rxn10745; gapfilling)
2 NADPH + 3 H+ + D-methylmalonyl-CoA + hexa-methyl octacosanoate => H2O + 2 NADP + CoA + CO2 + hepta-methyl triacontanoic acid (C30:0, plus 7 methyl branches) (rxn10746; gapfilling)
NADPH + O2 + H+ + octa-methyl tetracontatricosanoic acid (C34:0, 8 methyl-branched carbons) => H2O + NADP + 10 hydroxy octa-methyl tetracontatricosanoic acid (C34:0, 8 methyl-branched carbons, 1 hydroxylated carbon) (rxn10747; gapfilling)
2 NADPH + 3 H+ + D-methylmalonyl-CoA + hepta-methyl dotriacontanoic acid (7 methyl branches) => H2O + 2 NADP + CoA + CO2 + octa-methyl tetracontatricosanoic acid (C34:0, 8 methyl-branched carbons) (rxn10750; gapfilling)
GDP-mannose + (E,E,E,E,E,E,E,Z,Z) decaprenyl phosphate <=> GDP + (E,E,E,E,E,E,E,Z,Z) decaprenyl mannose phosphate (rxn10751; gapfilling)
ATP + 4-Hydroxybenzoate + ACP => PPi + AMP + 2 H+ + 4-hydroxybenzoyl ACP (rxn10752; gapfilling)
5-L-Glutamyl-L-alanine <=> L-Alanine + 5-Oxoproline (rxn10753; gapfilling)
2 NADPH + 3 H+ + D-methylmalonyl-CoA + di-methyl arachic acid => H2O + 2 NADP + CoA + CO2 + tri-methyl behenic acid (rxn10754; gapfilling)
2 NADPH + 3 H+ + D-methylmalonyl-CoA + tetra-methyl hexacosanoate => H2O + 2 NADP + CoA + CO2 + penta-methyl octacosanoate (rxn10755; gapfilling)
2 H+ + phthiocerol A + 2 tetra-methyl octacosanoate <=> 2 H2O + phthiocerol dimycocerosate A (Mtb) (rxn10756; gapfilling)
GDP-mannose + acyl phosphatidylinositol mannoside (tuberculosis) <=> GDP + acyl phosphatidylinositol mannoside di-mannose (tuberculosis) (rxn10757; gapfilling)
dTDP-rhamnose + rhamnose phenol phthiocerol dimycocerosate (Mtb) <=> dTDP + rhamnose rhamnose phenol phthiocerol dimycocerosate (Mtb) (rxn10760; gapfilling)
H+ + phthiocerol precursor => CO2 + phthiodolone (rxn10762; gapfilling)
Palmitoyl-CoA + acyl phosphatidylinositol mannoside di-mannose (tuberculosis) => CoA + di-acyl phosphatidylinositol mannoside di-mannose (tuberculosis) (rxn10763; gapfilling)
Palmitoyl-CoA + phosphatidylinositol mannoside (tuberculosis) => CoA + acyl phosphatidylinositol mannoside (tuberculosis) (rxn10764; gapfilling)
2 NADPH + 3 H+ + D-methylmalonyl-CoA + tri-methyl behenic acid => H2O + 2 NADP + CoA + CO2 + tri-methyl lignoceric acid (rxn10766; gapfilling)
GTP + Adenosine => AMP + GDP + H+ (rxn10768; gapfilling)
Adenosine + dGTP <=> AMP + H+ + dGDP (rxn10769; gapfilling)
Dithiothreitol + Selenocysteine <=> L-Alanine + Oxidized dithiothreitol + Selenide (rxn10771; gapfilling)
ATP + meso-2,6-Diaminopimelate + UDP-N-glycolylmuramoyl-L-alanyl-D-glutamate => ADP + Phosphate + H+ + UDP-N-glycolylmuramoyl-L-alanyl-D-gamma-glutamyl-meso-2,6-diaminopimelate (rxn10774; gapfilling)
ATP + Ala-Ala + UDP-N-glycolylmuramoyl-L-alanyl-D-gamma-glutamyl-meso-2,6-diaminopimelate => ADP + Phosphate + H+ + UDP-N-glycolylmuramoyl-L-alanyl-D-glutamyl-meso-2,6-diaminopimeloyl-D-alanyl-D-alanine (rxn10775; gapfilling)
UDP-N-acetylglucosamine + Undecaprenyl-diphospho-N-glycolylmuramoyl-L-alanyl-D-glutamyl-meso-2,6-diaminopimeloyl-D-alanyl-D-alanine <=> UDP + Undecaprenyl-diphospho-N-glycolylmuramoyl-(N-acetylglucosamine)-L-ala-D-glu-meso-2,6-diaminopimeloyl-D-ala-D-ala (rxn10776; gapfilling)
Undecaprenylphosphate + UDP-N-glycolylmuramoyl-L-alanyl-D-glutamyl-meso-2,6-diaminopimeloyl-D-alanyl-D-alanine <=> UMP + Undecaprenyl-diphospho-N-glycolylmuramoyl-L-alanyl-D-glutamyl-meso-2,6-diaminopimeloyl-D-alanyl-D-alanine (rxn10778; gapfilling)
PRPP + (E,E,E,E,E,E,E,Z,Z) decaprenyl phosphate => PPi + decaprenylphosphoryl-beta-D-5-phosphoribose (rxn10784; gapfilling)
H2O + decaprenylphosphoryl-beta-D-5-phosphoribose => Phosphate + H+ + decaprenylphosphoryl-beta-D-5-ribose (rxn10786; gapfilling)
decaprenylphosphoryl-beta-D-5-ribose <=> decaprenylphosphoryl-beta-D-arabinofuranose (rxn10787; gapfilling)
2 H2O + GTP => 2 Phosphate + 3 H+ + GMP (rxn10791; gapfilling)
0.5 O2 + 2 H+ + 2 Cytochrome c2+ => H2O + 2 Cytochrome c3+ (rxn10792; gapfilling)
S-Dihydroorotate + Menaquinone6 <=> Orotate + Menaquinol6 (rxn10793; gapfilling)
NO + O2- <=> Nitrate (rxn10795; gapfilling)
Acetyl-CoA + cys-1D-myo-inositol 2-deoxy-D-glucopyranoside => CoA + H+ + mycothiol (reduced) (rxn10796; gapfilling)
NADPH + H+ + Q <=> NADP + QH2 (rxn10799; gapfilling)
N-Acetyl-D-glucosamine + Inositol 1-phosphate => Phosphate + 1D-myo-inositol 2-Acetamido-2-deoxy-D-glucopyranoside (rxn10801; gapfilling)
H2O + mycothiol conjugated aldehyde <=> Formate + H+ + mycothiol (reduced) (rxn10803; gapfilling)
H2O + 1D-myo-inositol 2-Acetamido-2-deoxy-D-glucopyranoside <=> Acetate + 1D-myo-inositol 2-deoxy-D-glucopyranoside (rxn10807; gapfilling)
ATP + L-Cysteine + 1D-myo-inositol 2-deoxy-D-glucopyranoside => PPi + AMP + 2 H+ + cys-1D-myo-inositol 2-deoxy-D-glucopyranoside (rxn10813; gapfilling)
H2O + maltooligosyltrehalose <=> TRHL + Maltopentaose (rxn10817; gapfilling)
NADPH + O2 + Menadione => H2O + NADP + phthiocol (oxidized) (rxn10849; gapfilling)
H2O + 1.5 O2 + Phosphate + Pyruvate + H+ => CO2 + 2 H2O2 + Acetylphosphate (rxn10878; gapfilling)
D-Lactate + Menaquinone6 <=> Pyruvate + Menaquinol6 (rxn10900; gapfilling)
NAD + D-glucose-6-phosphate <=> NADH + H+ + 6-phospho-D-glucono-1-5-lactone (rxn10902; gapfilling)
NADPH + Myristoyl-ACP + Malonyl-acyl-carrierprotein- => NADP + CO2 + R-3-hydroxypalmitoyl-acyl-carrierprotein- + ACP (rxn10937; gapfilling)
CoA + Pyruvate + FMN + 2 H+ <=> CO2 + Acetyl-CoA + FMNH2 (rxn10951; gapfilling)
16 NADPH + 15 H+ + Acetoacetyl-ACP + 7 Malonyl-acyl-carrierprotein- => 8 H2O + 16 NADP + 7 CO2 + 7 ACP + Octadecanoyl-ACP (rxn10954; gapfilling)
Nitrate + trdrd <=> H2O + Nitrite + trdox (rxn10966; gapfilling)
FADH2 + Menaquinone6 <=> FAD + H+ + Menaquinol6 (rxn10981; gapfilling)
L-Malate + Menaquinone6 <=> Oxaloacetate + Menaquinol6 (rxn10985; gapfilling)
NADPH + H+ + Malonyl-acyl-carrierprotein- + Palmitoyl-ACP => NADP + CO2 + ACP + R-3-Hydroxyoctadecanoyl-acyl-carrierprotein- (rxn10994; gapfilling)
NADPH + H+ + Menaquinone6 <=> NADP + Menaquinol6 (rxn10995; gapfilling)
H2O + FAD + 2-Oxoglutarate + H+ => CO2 + Succinate + FADH2 (rxn11004; gapfilling)
5-10-Methylenetetrahydrofolate + dUMP + FMNH2 <=> FMN + H+ + Tetrahydrofolate + dTMP (rxn11007; gapfilling)
NAD + L-Threonine <=> NADH + H+ + 2-Amino-acetoacetate (rxn11130; gapfilling)
Phosphate + Maltose <=> D-Glucose + Glucose-1-phosphate (rxn11139; gapfilling)
Pyruvate + L-Glutamate <=> 2-Oxoglutarate + D-Alanine (rxn11174; gapfilling)
L-Phenylalanine + 4-methylthio 2-oxobutyrate <=> L-Methionine + Phenylpyruvate (rxn11200; gapfilling)
L-Phenylalanine + p-hydroxyphenylpyruvate <=> L-Tyrosine + Phenylpyruvate (rxn11201; gapfilling)
L-Tryptophan + 4MOP <=> L-Leucine + Indolepyruvate (rxn11202; gapfilling)
L-Tryptophan + 3MOP <=> Indolepyruvate + L-Isoleucine (rxn11203; gapfilling)
L-Tryptophan + p-hydroxyphenylpyruvate <=> L-Tyrosine + Indolepyruvate (rxn11205; gapfilling)
L-Tyrosine + 4MOP <=> L-Leucine + p-hydroxyphenylpyruvate (rxn11206; gapfilling)
L-Tyrosine + 3MOP <=> L-Isoleucine + p-hydroxyphenylpyruvate (rxn11207; gapfilling)
L-Tyrosine + 4-methylthio 2-oxobutyrate <=> L-Methionine + p-hydroxyphenylpyruvate (rxn11208; gapfilling)
L-Phenylalanine + 4MOP <=> L-Leucine + Phenylpyruvate (rxn11209; gapfilling)
L-Phenylalanine + 3MOP <=> Phenylpyruvate + L-Isoleucine (rxn11210; gapfilling)
5-Dehydroquinate <=> H2O + 5-Dehydroshikimate (rxn11213; gapfilling)
NAD + 3-Isopropylmalate => NADH + CO2 + 4MOP (rxn11245; gapfilling)
L-Glutamine + Chorismate <=> Pyruvate + L-Glutamate + H+ + ABEE (rxn11258; gapfilling)
ribose-5-phosphate + dATP <=> H+ + PRPP + dAMP (rxn11267; gapfilling)
Xylose <=> beta-D-Xylose (rxn11288; gapfilling)
LACT <=> beta-Lactose (rxn11290; gapfilling)
L-Methionine + 4MOP <=> L-Leucine + 4-methylthio 2-oxobutyrate (rxn11346; gapfilling)
L-Methionine + 3MOP <=> L-Isoleucine + 4-methylthio 2-oxobutyrate (rxn11347; gapfilling)
L-Methionine + Indolepyruvate <=> L-Tryptophan + 4-methylthio 2-oxobutyrate (rxn11348; gapfilling)
0.5 O2 + p-hydroxyphenylpyruvate => CO2 + 4-Hydroxyphenylacetate (rxn11349; gapfilling)
ATP + D-Ribose + Nicotinamide => H2O + ADP + Nicotinamide ribonucleotide (rxn11355; gapfilling)
keto mycolate (1 cyclopropanated rings) + M_Polyprenyl_mannose <=> M_PPM_keto_mycolate__1_cyclopropanated_rings (rxn11362; gapfilling)
H+ + Trehalose 6-phosphate + M_PPM_mycolate___2_cyclopropanated_rings <=> M_Polyprenyl_mannose + M_trehalose_mycolate_phosphate_2_cyclopropanated_rings (rxn11364; gapfilling)
H+ + Trehalose 6-phosphate + M_PPM_methoxy_mycolate__2_cyclopropanated_rings <=> M_Polyprenyl_mannose + M_trehalose_methoxy_mycolate_phosphate_2_cyclopropanated_rings (rxn11365; gapfilling)
Acetyl-CoA + H+ + Butyrate <=> Acetate + M_Butyrate_Coa (rxn11378; gapfilling)
NAD + M_3_Hydroxybutyryl_CoA <=> NADH + 2 H+ + Acetoacetyl-CoA (rxn11381; gapfilling)
FAD + 2 H+ + 2-Methylbutyryl-CoA <=> FADH2 + M_2Methyl_but_2_enoyl_CoA (rxn11384; gapfilling)
H2O + M_2Methyl_but_2_enoyl_CoA <=> H+ + 2-methyl-3-hydroxy-butyryl-CoA (rxn11385; gapfilling)
2-Oxoglutarate + L-Valine <=> L-Glutamate + M_2_Keto_isovalerate (rxn11388; gapfilling)
NAD + CoA + H+ + M_2_Keto_isovalerate <=> NADH + CO2 + M_Isobutyryl_CoA (rxn11389; gapfilling)
FAD + H+ + M_Isobutyryl_CoA <=> FADH2 + M_Methylacrylyl_CoA (rxn11390; gapfilling)
H2O + M_Methylacrylyl_CoA <=> M_3_Hydroxy_isobutyryl_CoA (rxn11391; gapfilling)
H2O + M_3_Hydroxy_isobutyryl_CoA => CoA + 2 H+ + M_3_Hydroxy_isobutyrate (rxn11392; gapfilling)
NAD + M_3_Hydroxy_isobutyrate <=> NADH + H+ + M_R_Methylmalonate_semialdehyde (rxn11393; gapfilling)
NAD + CoA + M_R_Methylmalonate_semialdehyde <=> NADH + CO2 + Propionyl-CoA (rxn11394; gapfilling)
Acetyl-CoA + dTDP-4-amino-4,6-dideoxy-D-galactose => CoA + H+ + dTDP-4-acetamido-4,6-dideoxy-D-galactose (rxn11409; gapfilling)
  requires: dTDP-fucosamine acetyltransferase (EC 2.3.1.210)
ATP + fructoselysine => ADP + Fructoselysine 6-phosphate (rxn11510; conditional)
  requires: Fructoselysine 6-kinase AND Fructoselysine kinase (EC 2.7.1.-)
H2O + Fructoselysine 6-phosphate <=> L-Lysine + H+ + D-glucose-6-phosphate (rxn11511; conditional)
Pyruvate + H+ + Glycolate <=> H2O + 5-Hydroxy-2,4-dioxopentanoate (rxn11554; gapfilling)